(5Z,8Z,11Z,14Z)-eicosatetraenoate + reduced [NADPH--hemoprotein reductase] + O2 = 8,9-epoxy-(5Z,11Z,14Z)-eicosatrienoate + oxidized [NADPH--hemoprotein reductase] + H2O + H(+)
Rhea reaction RHEA:64984

Left side:
- (5Z,8Z,11Z,14Z)-eicosatetraenoate [arachidonate]: CHEBI:32395; formula C20H31O2, charge -1; SMILES CCCCC/C=C\C/C=C\C/C=C\C/C=C\CCCC(=O)[O-]
- reduced [NADPH--hemoprotein reductase]: GENERIC:11964; reactive part FMNH2 (CHEBI:57618)
- O2 [dioxygen]: CHEBI:15379; formula O2, charge 0; SMILES O=O
Right side:
- 8,9-epoxy-(5Z,11Z,14Z)-eicosatrienoate [8,9-EET(1−)]: CHEBI:84025; formula C20H31O3, charge -1; SMILES CCCCC/C=C\C/C=C\CC1OC1C/C=C\CCCC(=O)[O-]
- oxidized [NADPH--hemoprotein reductase]: GENERIC:11965; reactive part FMN (CHEBI:58210)
- H2O [water]: CHEBI:15377; formula H2O, charge 0; SMILES O
- H(+) [hydron]: CHEBI:15378; formula H, charge 1; SMILES [H+]
Reaction SMILES (left to right): CCCCC/C=C\C/C=C\C/C=C\C/C=C\CCCC(=O)[O-].CC1=C(C)C=C2C(=C1)NC1=C(NC(=O)NC1=O)N2C[C@H](O)[C@H](O)[C@H](O)COP(=O)([O-])[O-].O=O>>CCCCC/C=C\C/C=C\CC1OC1C/C=C\CCCC(=O)[O-].CC1=C(C)C=C2C(=C1)/N=C1/C(=O)[N-]C(=O)N=C1N2C[C@H](O)[C@H](O)[C@H](O)COP(=O)([O-])[O-].[H]O[H].[H+]
Status: approved, chemically balanced.
Gene Ontology function: GO:0106302 arachidonate 8,9-epoxygenase activity
General form of 2 reaction(s):
- (5Z,8Z,11Z,14Z)-eicosatetraenoate + reduced [NADPH--hemoprotein reductase] + O2 = (8R,9S)-epoxy-(5Z,11Z,14Z)-eicosatrienoate + oxidized [NADPH--hemoprotein reductase] + H2O + H(+) (RHEA:49884)
- (5Z,8Z,11Z,14Z)-eicosatetraenoate + reduced [NADPH--hemoprotein reductase] + O2 = (8S,9R)-epoxy-(5Z,11Z,14Z)-eicosatrienoate + oxidized [NADPH--hemoprotein reductase] + H2O + H(+) (RHEA:49928)

Literature: PMID:8246128
